Text mining of the figure suggests these Homo sapiens genes: CD28, LAG3, PTEN, ZAP70, CD80, CD86, APC

Caption: Mechanisms of immune evasion mediated by the PD‐1/PD‐L1 signalling pathway. PD‐1/PD‐L1 interaction in the immunosuppressive tumour micro‐environment of gliomas leads to decreased proliferation and exhaustion of effector T‐cells as well as decreased cytokine production, providing the tumour cell with survival benefits. Blocking the PD‐1/PD‐L1 pathway with anti‐PD‐1 or anti‐PD‐L1 monoclonal antibodies leads to differentiation of effector T‐cells by stimulating the PI3K/Akt or Ras/MAPK pathways and suppression of T‐reg differentiation, which ultimately enhances anti‐tumour immunity. Abbreviations: PD‐L1 Programmed death‐ligand 1, PD‐1 Programmed death‐1, GAL‐9 Galectin 9, TIM‐3 T‐cell immunoglobulin mucin‐3, LAG‐3 Lymphocyte‐activation gene 3, TCR T‐cell receptor, MHC Major histocompatibility complex, APC Antigen presenting cell, CD Cluster of differentiation, T‐reg Regulatory T‐cell, IL Interleukin, VEGF Vascular endothelial growth factor, TGF Transforming growth factor. Created with BioRender.com
Paper: Expression, prognostic significance and therapeutic implications of PD‐L1 in gliomas. Gayaththri Vimalathas, et al. Neuropathol Appl Neurobiol. 2022 Feb;48(1):e12767. PMC9298327, F1
Pathway figure: Expression, prognostic significance and therapeutic implications of PD‐L1 in gliomas
